PSY, phytoene synthase (Arabidopsis thaliana)
=============================================

Lipid-related gene in the LIPID MAPS Proteome Database (LMP010911). Gene ID 831587. UniProt F4KGX7, P37271.

Synonyms: PHYTOENE SYNTHASE; PSY
GO function: geranylgeranyl-diphosphate geranylgeranyltransferase activity (ISS); phytoene synthase activity (TAS)
GO process: carotene biosynthetic process (TAS); carotenoid biosynthetic process (IMP)
GO component: chloroplast (IDA); plastoglobule (IDA)
Domains: Isoprenoid synthase domain; Squalene/phytoene synthase; Squalene/phytoene synthase, conserved site